# The Two-Partner Secretion (TPS) Family (TC 1.B.20)

Transporter Classification Database family. Class 1: Channels/Pores; subclass 1.B: β-Barrel Porins. Superfamily: Outer Membrane Pore-forming Protein I (OMPP-I) Superfamily. 24 transport systems.

1.B.20.1.1  Outer membrane toxin channel protein, ShlB Gram-negative bacteria ShlB of Serratia marcescens
  Substrates: toxin
  Protein: shlB (P15321) - Hemolysin transporter protein ShlB - Serratia marcescens - Cell outer membrane
  PMIDs: 3290200
  Pfam: PF08479, PF03865

1.B.20.1.2  Outer membrane hemolysin secretion protein, HpmA Gram-negative bacteria HpmA of Proteus mirabilis
  Substrates: protein
  Protein: hpmB (P16465) - Hemolysin transporter protein HpmB - Proteus mirabilis - Cell outer membrane
  PMIDs: 2407716
  Pfam: PF08479, PF03865

1.B.20.1.3  Outer membrane transporter essential for contact-dependent growth inhibition, CdiB, of 588 aas and possibly two TMSs, one N-terminal and one near the C-terminus (Q3YL97). It exports the protein toxin, CdiA (AAZ57198) (Aoki et al., 2005). It mediates contact-dependent growth inhibition (CDI), a phenomenon by which bacterial cell growth is regulated by direct cell-to-cell contact. The CdiA/CdiB two-partner secretion system appears to play a direct role (Aoki et al. 2008). The 3-d structure of this secretion system and one other have been determined (Guerin et al. 2020).
  Example: CdiB of E. coli (AAZ57197) [Gram-negative bacteria]
  Substrates: protein polypeptide chain
  Protein: cdiB (Q3YL97) - Outer membrane transporter CdiB - Escherichia coli - 1 TMS - Cell outer membrane
  PMIDs: 16109881
  Pfam: PF08479, PF03865

1.B.20.1.4  The outer membrane haemolysin-like OptA exporter, OptB (OptA, AAG55657, resembles Alveicin B, 1.C.75.1.1) (Choi et al., 2007). Choi and Bernstein (2010) have demonstrated that BpaA is secreted in a two step process, and the C-terminus of OtpA enters the OtpB pore before the N-terminus.
  Example: OptB of E. coli (Q8XAN8) [Gram-negative bacteria]
  Substrates: protein
  Protein: Q8XAN8 - Hemolysin activator-related protein - Escherichia coli O157:H7 - Mitochondrion
  PMIDs: 11206551, 11258796
  Pfam: PF08479, PF03865

1.B.20.1.5  The HrpA/HrpB TPS adhesin system (HrpB = HecB) (Schmitt et al., 2007)
  Example: HecB of Neisseria meningitidis (Q9JY22) [Gram-negative bacteria]
  Substrates: protein polypeptide chain
  Protein: Q9JY22 - HecB - Neisseria meningitidis serogroup B - 1 TMS - Cell membrane / Multi-pass membrane protein
  PMIDs: 10710307
  Pfam: PF08479, PF03865

1.B.20.1.6  Outer membrane hemagglutinin secretion protein, FhaC. Functionally important conserved motifs have been identified (Delattre et al., 2010). The x-ray structure reveals a beta-barrel pore obstructed by two structural elements conserved in all two partner secretion systems, an N-terminal α-helix and an extracellular loop. FhaC goes from the closed to the open state in the presence of the filamentous haemagglutinin adhesin, FHA. The N-terminal α-helix is displaced into the periplasm during FHA secretion (Guérin et al. 2014). With two POTRA domains in the periplasm, a transmembrane beta barrel and a large loop harboring a functionally important motif, FhaC epitomizes the conserved features of the superfamily (Jacob-Dubuisson et al. 2009). The conserved secretion domain of FHA interacts with the POTRA domains, specific extracellular loops and strands of FhaC and the inner beta-barrel surface. The interaction map indicates a funnel-like pathway, with conformationally flexible FHA entering the channel in a non-exclusive manner and exiting along a four-stranded beta-sheet at the surface of the FhaC barrel. This sheet of FhaC guides the secretion domain of FHA along discrete steps of translocation and folding (Baud et al. 2014). The membrane-proximal POTRA domain exists in several conformations, and the binding of FHA displaces this equilibrium (Guérin et al. 2015). TpsB (Two Partner Secretion) transporters belong to the Omp85 or OMPPI superfamily, whose members catalyze protein insertion into, or translocation across membranes. They are composed of a transmembrane β barrel preceded by two periplasmic POTRA domains that bind the incoming protein substrate. Sicoli et al. 2022 detected minor states in heterogeneous populations, identifying transient conformers of FhaC. This revealed substantial, spontaneous conformational changes on a slow time scale, with parts of the POTRA2 domain approaching the lipid bilayer and the protein's surface loops. An amphipathic POTRA2 β hairpin inserts into the β barrel, and these motions enlarge the channel to initiate substrate secretion. This shows how TpsB transporters mediate protein secretion without the need for cofactors, by utilizing intrinsic protein dynamics (Sicoli et al. 2022).
  Example: FhaC of Bordetella pertussis (P35077) [Proteobacteria]
  Substrates: protein
  Protein: fhaC (P35077) - Filamentous hemagglutinin transporter protein FhaC - Bordetella pertussis (strain Tohama I / ATCC BAA-589 / NCTC 13251) - 1 TMS - Cell outer membrane
  Structures: 2QDZ, 3NJT, 4QKY, 4QL0
  PMIDs: 12910271, 16771844, 17702945
  Pfam: PF08479, PF03865

1.B.20.1.7  Portra domain containing ShlB-type family protein of 354 aas and 2 α-TMSs, one N-terminal and one C-terminal.
  Example: ShlB-type protein of E. coli [Proteobacteria]
  Substrates: protein polypeptide chain
  Protein: B5YV25 - Potra domain, shlb-type family - Escherichia coli O157:H7 (strain EC4115 / EHEC) - 1 TMS

1.B.20.1.8  Hemolysin activator protein, ExlB of 570 aas. Exports the exotoxin, ExlA (TC# 1.C.73.1.1) (Elsen et al. 2014; Basso et al. 2017).
  Example: ExlB of Pseudomonas aeruginosa
  Protein: A6VAA0 - Hemolysin activator protein - Pseudomonas aeruginosa (strain PA7) - 1 TMS

1.B.20.1.9  Outer membrane exporter of the ChlA exotoxin, ChlB, of 566 aas (Brumbach et al. 2007).
  Example: ChlB of Chromobacterium violaceum
  Protein: Q7NWR3 - Hemolysin activator protein - Chromobacterium violaceum (strain ATCC 12472 / DSM 30191 / JCM 1249 / NBRC 12614 / NCIMB 9131 / NCTC 9757) - 1 TMS

1.B.20.1.10  Outer membrane protein component of a toxin-immunity protein module, which functions as a cellular contact-dependent growth inhibition (CDI) system. CdiB is of 584 aas and possibly two TMSs, one N-terminal, and one C-terminal. CDI modules allow bacteria to communicate with and inhibit the growth of closely related neighboring bacteria in a contact-dependent fashion. CdiB is required for secretion and assembly of the CdiA toxin protein. Expression of the cdiAIB locus in B. thailandensis confers protection against other bacteria carrying the locus; growth inhibition requires cellular contact (Nikolakakis et al. 2012). The 3-d structures of two such systems have been determined (see family description) (Guerin et al. 2020).
  Example: CdiB2 of Burkholderia pseudomallei
  Substrates: protein polypeptide chain
  Protein: cdiB2 (P0DMJ8) - Outer membrane transporter CdiB-2 - Burkholderia pseudomallei (strain 1026b) - Cell outer membrane

1.B.20.1.11  CdiB (FhaC) of 562 aas and one N-terminal TMS.
  Example: CdiB of Yersinia pestis
  Substrates: protein polypeptide chain
  Protein: cdib (Q7CGD8) - Outer membrane transporter CdiB - Yersinia pestis - 1 TMS - Cell outer membrane

1.B.20.1.12  CdiB of 579 aas and one N-terminal α-TMS. The 3-D structure has been determined (see family description) (Guerin et al. 2020).
  Example: CdiB of Acinetobacter baumannii
  Substrates: protein polypeptide chain
  Protein: QDC12536 - QDC12536.1 CdiB - Acinetobacter baumannii - 1 TMS

1.B.20.2.1  Hypothetical protein of 579 aas
  Example: HP of Erythrobacter litoralis [Proteobacteria]
  Protein: Q2NDZ7 - Putative uncharacterized protein - Erythrobacter litoralis (strain HTCC2594) - 1 TMS

1.B.20.2.2  The ShlB/FhaC/HecB family hemolysin secretion/activation protein of 555 aas.
  Example: Cytotoxin of Cupriavidus taiwanensis
  Protein: WP_116379665.1 - ShlB/FhaC/HecB family hemolysin secretion/activation protein - Cupriavidus taiwanensis

1.B.20.2.3  Putative type Vb secretion system, beta-barrel domain proteinof 584 aas.
  Example: cytotoxin exporter of Bradyrhizobium japonicum
  Protein: AHY53183.1 - putative type Vb secretion system, beta-barrel domain protein - Bradyrhizobium japonicum SEMIA 5079 - 1 TMS

1.B.20.3.1  Heme-hemopexin utilization protein B precursor Gram-negative bacteria Hxb2 of Haemophilus influenzae
  Substrates: protein polypeptide chain
  Protein: hxuB (P45356) - Heme/hemopexin transporter protein HuxB - Haemophilus influenzae - 1 TMS - Cell outer membrane
  PMIDs: 7751272
  Pfam: PF08479

1.B.20.3.2  HMW1B outer membrane exporter, required for secretion of HMW1A and HMW2A adhesins (exhibit a twin pore dimeric structure) (Li et al., 2007) and forms a large-conductance channel (Duret et al., 2008). The protein has a modular three domain structure: an N-terminal membrane domain, a central periplasmic domain and a C-terminal membrane anchor domain that oligomerizes and forms a pore (Surana et al. 2006). The periplasmic domain is required for secretion.
  Example: HMW1B of Haemophilus influenzae (Q4QJR3) [Gram-negative bacteria]
  Substrates: protein polypeptide chain
  Protein: Q4QJR3 - HMW1B - Haemophilus influenzae (strain 86-028NP) - 1 TMS - Cell junction / Multi-pass membrane protein
  PMIDs: 15968074

1.B.20.3.3  EtpB, a functionally asymmetric pore with three conductance states (Meli et al., 2009).
  Example: EtpB of E. coli (Q29XT8) [Gram-negative Bacteria]
  Substrates: protein polypeptide chain
  Protein: Q29XT8 - EtpB - Escherichia coli - Mitochondrion membrane / Single-pass membrane protein
  PMIDs: 16552055
  Pfam: PF08479

1.B.20.3.4  The BpaB outer membrane channel protein. Exports BpaA (Brown et al., 2004). BpaA is very large (~530kDa) and contains 3 repeats, each ~700aas in length.
  Example: BpaB of Burkholderia pseudomallei (Q6Y659) [Bacteria]
  Protein: Q6Y659 - BpaB - Burkholderia pseudomallei - 1 TMS
  PMIDs: 15316770
  Pfam: PF01103

1.B.20.3.5  Hypothetical protein of 576 aas
  Example: HP of Chlorobium chlorochromatii [Chlorobi]
  Protein: Q3ARQ9 - Probable activation/secretion signal peptide protein - Chlorobium chlorochromatii (strain CaD3)

1.B.20.3.6  Two component virulence-related protein exporter, PdtB of 544 aas. Exports the PdtA adhesin (4180 aas; Q9I5N6) to the cell surface for processing (Faure et al. 2014).
  Example: PdtB of Pseudomonas aeruginosa [Proteobacteria]
  Substrates: protein polypeptide chain
  Protein: PA0692 (Q9I5N4) - Uncharacterized protein - Pseudomonas aeruginosa (strain ATCC 15692 / PAO1 / 1C / PRS 101 / LMG 12228)

1.B.20.3.7  Uncharacterized protein of 455 aas and 1 N-terminal TMS.
  Example: UP of Oscillatoriales cyanobacterium
  Protein: OIP68330.1 - hypothetical protein AUK43_16630 - Oscillatoriales cyanobacterium CG2_30_40_61 - 1 TMS

1.B.20.4.1  Pore-forming outer membrane constituent CptB of 441 aas, of an export system for cytotoxic, CptA (TC# 1.C.75.1.8) (Gentile et al. 2020).
  Example: CptB of Sneathia amnii
  Substrates: protein polypeptide chain
  Protein: AKC96037.1 - hypothetical protein VC03_06085 - Sneathia amnii - 1 TMS

1.B.20.4.2  Uncharacterized protein of 497 aas and 1 N-terminal TMS.
  Example: UP of Phocoenobacter uteri
  Substrates: molecule
  Protein: WP_115315103.1 - hypothetical protein - Phocoenobacter uteri - 1 TMS